Peptidyl-glycine alpha-amidating monooxygenase (gene PAM, UniProt P10731, BMDBP00665)

Organism: Bos taurus
Type: enzyme
EC: 1.14.17.3, 4.3.2.5
General function: Involved in copper ion binding
Specific function: Bifunctional enzyme that catalyzes 2 sequential steps in C-terminal alpha-amidation of peptides. The monooxygenase part produces an unstable peptidyl(2-hydroxyglycine) intermediate that is dismutated to glyoxylate and the corresponding desglycine peptide amide by the lyase part. C-terminal amidation of peptides such as neuropeptides is essential for full biological activity.

Associated metabolites
Glyoxylic acid; Copper; Dehydroascorbic acid; Zinc